MNXR185783: reaction in the MetaNetX namespace

Reaction: 2 diphosphate + ssDNA-RNA-primer-hybrid = Ribonucleoside-Triphosphates + a single stranded DNA
Not balanced or not checked.
Compounds:
- diphosphate (MNXM11; chebi:33019), HO7P2, charge -3, SMILES [H]OP(=O)([O-])OP(=O)([O-])[O-]
- ssDNA-RNA-primer-hybrid (MNXM744369; seedM:cpd37157), C30H44O44P9*8, charge -9, SMILES [*]OP(=O)([O-])OC[C@H]1O[C@@H]([*])C[C@@H]1OP(=O)([O-])OC[C@H]1O[C@@H]([*])C[C@@H]1OP(=O)([O-])OC[C@H]1O[C@@H]([*])C[C@@H]1OP(=O)([O-])O[*].[*][C@@H]1O[C@H](COP(=O)([O-])O[C@H]2[C@@H](O)[C@H]([*])O[C@@H]2COP(=O)([O-])O[C@H]2[C@@H](O)[C@H]([*])O[C@@H]2COP(=O)([O-])OP(=O)([O-])OP(=O)([O-])O)[C@@H](O)[C@H]1O
- Ribonucleoside-Triphosphates (MNXM729020; seedM:cpd28109), C5H9O13P3*, charge -3, SMILES [*][C@@H]1O[C@H](COP(=O)([O-])OP(=O)([O-])OP(=O)([O-])O)[C@@H](O)[C@H]1O
- a single stranded DNA (MNXM82158; metacycM:Single-Stranded-DNAs), C15H21O19P4*5, charge -4, SMILES [*]OP(=O)([O-])OC[C@H]1O[C@@H]([*])C[C@@H]1OP(=O)([O-])OC[C@H]1O[C@@H]([*])C[C@@H]1OP(=O)([O-])OC[C@H]1O[C@@H]([*])C[C@@H]1OP(=O)([O-])O[*]
EC numbers: 2.7.7.af

The same reaction in each source database:
- ModelSEED rxn44535: Ribonucleoside-Triphosphates + Single-Stranded-DNAs = 2 PPi + ssDNA-RNA-primer-hybrid
